Organism: Homo sapiens

Regulation collected from pathway and interaction resources:
- E2F4 (Transcription factor E2F4) regulates transcription of [this gene product] [HTRIdb; PMID 17531812]

Intercellular roles and location: intracellular

Target: BHMT2
Identifier: Q9H2M3
Protein name: S-methylmethionine--homocysteine S-methyltransferase BHMT2